Pathway figure: Characterization of a Cytosolic Acyl-Activating Enzyme Catalyzing the Formation of 4-Methylvaleryl-CoA for Pogostone Biosynthesis in Pogostemon Cablin
Paper: Characterization of a Cytosolic Acyl-Activating Enzyme Catalyzing the Formation of 4-Methylvaleryl-CoA for Pogostone Biosynthesis in Pogostemon Cablin. Jing Chen, et al. Plant Cell Physiol. 2021 Oct;62(10):1556-1571. PMC8643619, F1

Caption: The proposed biosynthetic pathway of pogostone and its 4MVCoA precursor in P.Cablin. A, Proposed alternative pogostone biosynthetic pathways: 1) A pathway involving one type III polyketide synthase (PKSIII) that catalyzes the condensation of acetyl-CoA and malonyl-CoA to form 2-pyrone (4-Hydroxy-6-methyl-2-pyrone), which is then acylated by one typical acyltransferase using 4MVCoA as substrate to form an unstable intermediate, followed by spontaneous rearrangement to form pogostone. 2) A pathway involving one PKSIII that catalyzes the condensation of 4MVCoA and malonyl-CoA to form a tetraketide intermediate, which is then rearranged (spontaneously or by a cyclase) and cyclized by a cyclase to form pogostone. 3) A pathway involving one typical PKSIII that catalyzes the condensation of acetyl-CoA and malonyl-CoA to form a triketide intermediate, followed with condensation catalyzed by an unusual polyketide synthase with 4MVCoA as the extension unit to form a branched tetraketide intermediate, which is then rearranged by a cyclase to form pogostone. B, Proposed biosynthetic pathway of 4MVCoA. 4-Methylvaleric acid is derived from pyruvate through α-ketoacid elongation pathway, and catalyzed by an AAE to form 4MVCoA. PKSIII, type III polyketide synthase; AT, Acyltransferase; AAE. The carbon chain of the branched short-chain fatty acid precursor 4-methylvaleric acid and 4MVCoA is labeled in bold to show its incorporation into pogostone.
